Relations of Homo sapiens TP53RK in Comparative Toxicogenomics Database, through Pathway Commons

TP53RK is affected by 17beta-estradiol [PMID 19167446]; 2-methylcholine [PMID 21179406]; Bisphenol B [PMID 34186270]; FR900359 [PMID 37730182]; Lactic Acid [PMID 30851411]; N(alpha)-methyl-L-tryptophan [PMID 31054353]; Silver [PMID 26014281]; aflatoxin B1 [PMID 30157460]; aristolochic acid A [PMID 33212167]; benzo[a]pyrene [PMID 27901495]; bisphenol F [PMID 34186270]; caffeine [PMID 35688186]; copper(II) sulfate [PMID 19549813]; crocidolite asbestos [PMID 18687144]; cyclosporin A [PMID 20106945]; cylindrospermopsin [PMID 24921660]; formaldehyde [PMID 23416264]; methyl methanesulfonate [PMID 23649840]; nickel atom [PMID 25583101]; ozone [PMID 35430440]; paracetamol [PMID 26690555]; quercetin [PMID 21632981]; urethane [PMID 28818685].